Acetate mediated promotion of metabolic syndrome
Organism: Rattus norvegicus. WikiPathways WP3650.
Classified as: parasympathetic neuron; B cell; acquired metabolic disease; disease pathway

Acetates produced by gut microbes stimulates the parasympathetic nervous system which causes in an increase in the release of the gastrin hormone which triggers insulin release from beta-cells. Prolonged exposure to high acetate levels promote a state of metabolic syndrome.

Interactions:
- High fat diet -> fatty acid
- fatty acid is linked to fatty acid
- fatty acid => acetate
- acetate is linked to acetate
- acetate stimulates intermediate metabolite(s)
- intermediate metabolite(s) stimulates gastrin
- gastrin stimulates insulin (Ins2)
- glucose => fatty acid

Genes and proteins (2): Gast, Ins2

Metabolites: fatty acid, intermediate metabolite(s), acetate, glucose

Diagram labels: Plasma; Microbial cell; parasympathetic nervous system
References:
- Perry RJ et al. (2016) Acetate mediates a microbiome-brain-β-cell axis to promote metabolic syndrome. Nature. PMID 27279214